Organism: Rattus norvegicus
Source: PhosphoSitePlus regulatory sites

Modified sites with a known effect (1):
- T109 phosphorylation: SIRKRQQtRLLRKLR | function: activity, induced; intracellular localization | process: transcription, induced | other binding: DNA (induced) | note: nuclear translocation of NRF-1 | PMID 16230352

Protein: Nrf1 (nuclear respiratory factor 1)
Protein type: DNA-binding; Transcription factor
UniProt: NP_001094178
